PTCRA: pathway-derived functional interactions
Reactome functional interaction network. Organism: Homo sapiens.

PTCRA is acted on by [expression control] SPI1.